Suppression of EGFR/PKCD/NFKB Signaling Associated With Imipramine-Inhibited Progression of Non-Small Cell Lung Cancer
Suppression of EGFR/PKC-δ/NF-κB Signaling Associated With Imipramine-Inhibited Progression of Non-Small Cell Lung Cancer. Po-Fu Yueh, et al. Front Oncol. 2021;11:735183. PMC8576332, F7

Imipramine, an anti-depressant, could induce extrinsic and intrinsic apoptosis pathway in NSCLC. Moreover, imipramine has potential to inhibit tumor progression including proliferation, cell survival, angiogenesis, and migration/invasion, through suppress EGFR/PKC-δ/NF-κB pathway.

Candidate Homo sapiens genes, from OCR of the figure and alias matching: FAS, XIAP, FADD, EGFR, EGF, MMP9
Candidate Mus musculus genes, from OCR of the figure and alias matching: Fas, Xiap, Fadd, Egfr, Egf, Mmp9
